A compound

Properties:
  Formula: C31H43N8O17P3S
  Exact mass: 924.1680
  Mol weight: 924.71

Reactions:
  Indolepyruvate + CoA + Oxidized ferredoxin <=> this compound + CO2 + Reduced ferredoxin (R07161, EC 1.2.7.8)
  ATP + Indole-3-acetate + CoA <=> AMP + Diphosphate + this compound (R12968, EC 6.2.1.75)

The compound described above: S-2-(Indol-3-yl)acetyl-CoA
KEGG compound C15489
Also called: (Indol-3-yl)acetyl-CoA

Cross-references:
  PubChem: 17396483
  NIKKAJI: J2.076.560G
